EC 2.5.1.18: glutathione transferase (BRENDA) (part 13 of 27)
Localisation in Arabidopsis thaliana: subcellular localization of members of the Arabidopsis thaliana GST superfamily, differential targeting, overview [Dixon 2009]; nucleus (through alternative splicing, two of these GSTTs form fusions with Myb transcription factor-like domains, discrete localization within the nucleus) [Dixon 2009]; peroxisome (GFP-tagged recombinant theta class GSTs) [Dixon 2009]; membrane (GSTF2 association with membrane vesicles) [Dixon 2011]; chloroplast (isozymes GSTF and GSTL) [Dixon 2010]; cytosol (isozymes GSTF, GSTU, GSTZ, and GSTL) [Dixon 2010]; nucleus (isozymes GSTU and GSTT) [Dixon 2010]; peroxisome (isozyme GSTT) [Dixon 2010]; soluble (all isozymes) [Dixon 2010]
Source tissue in Arabidopsis thaliana: organ-specific expression of genes GSTU19 and GSTF2 [DeRidder 2006]; root (isozyme GSTU19) [DeRidder 2006]; plant-specific phi class of glutathione transferases, GSTFs, are often highly stress-inducible and expressed in a tissue-specific manner [Dixon 2011]; leaf [Mano 2017]
Variants in Arabidopsis thaliana: C19Y (random mutagenesis, inactive mutant) [Chen 2010]; K30E (site-directed mutagenesis, inactive mutant) [Chen 2010]; K83E (random mutagenesis, the mutant shows 50% reduced activity compared to the wild-type enzyme) [Chen 2010]; L11P (site-directed mutagenesis, inactive mutant) [Chen 2010]; L11P/I140T (site-directed mutagenesis, inactive mutant) [Chen 2010]; L147F (random mutagenesis, the mutant shows 47.7% reduced activity compared to the wild-type enzyme) [Chen 2010]; L147P (site-directed mutagenesis, inactive mutant) [Chen 2010]; L150P (site-directed mutagenesis, inactive mutant) [Chen 2010]; L169R (site-directed mutagenesis, inactive mutant) [Chen 2010]; L27P (site-directed mutagenesis, inactive mutant) [Chen 2010]; L80P/N116S (site-directed mutagenesis, inactive mutant) [Chen 2010]; mutant enzyme inactivation mechanism, molecular modeling, mutations resulting in inactivation of the enzyme are found in or near the binding pocket, whereas mutations resulting in partial inactivation are distant from both substrates, overview [Chen 2010]; P61S (random mutagenesis, inactive mutant) [Chen 2010]; Q102R (random mutagenesis, the mutant shows 68.4% reduced activity compared to the wild-type enzyme) [Chen 2010]; Q112R (random mutagenesis, inactive mutant) [Chen 2010]; R22H/K83E (random mutagenesis, inactive mutant) [Chen 2010]; S105R/Q213R (site-directed mutagenesis, inactive mutant) [Chen 2010]; S109P (random mutagenesis, inactive mutant) [Chen 2010]; S73P (random mutagenesis, inactive mutant) [Chen 2010]; S73X (site-directed mutagenesis, inactive mutant) [Chen 2010]; W15R (random mutagenesis, inactive mutant) [Chen 2010]; enzyme overexpression after induction by isothiocyanates leads to a growth arrest and leaf bleaching phenotype with electrolyt leakage, overview [Hara 2010]
Subunits in Arabidopsis thaliana: x * 25000, isozyme GSTF9, SDS-PAGE [Nutricati 2006]; x * 28000, isozyme GSTU26, SDS-PAGE [Nutricati 2006]; molecular modeling of the GSTZ substrate superimposed enzyme using the apoform crystal structure of AtGSTZ monomer [Chen 2010]; x * 29000, SDS-PAGE [Mano 2017]
Molecular weight in Arabidopsis thaliana: 25000 Da (x * 25000, isozyme GSTF9, SDS-PAGE) [Nutricati 2006]; 28000 Da (x * 28000, isozyme GSTU26, SDS-PAGE) [Nutricati 2006]
pH optimum in Arabidopsis thaliana: 6.5 (assay at) [Nutricati 2006]; 6.8 (assay at) [Chen 2010]
Temperature optimum in Arabidopsis thaliana: 30 °C (assay at) [Nutricati 2006]; 37 °C (assay at) [Chen 2010]
Cloning in Arabidopsis thaliana: gene GSTF9, encoding a tau class isozyme, DNA and amino acid determination and analysis, genomic and phylogenetic analysis, overview, expression in Escherichia coli, expression analysis [Nutricati 2006]; gene GSTU26, encoding a phi class isozyme, DNA and amino acid determination and analysis, genomic and phylogenetic analysis, overview, expression in Escherichia coli, expression analysis [Nutricati 2006]; GSTZ, library screening, cloning in Escherichia coli strain DH5alpha, expression of wild-type and mutant enzymes in Escherichia coli strain BL21(DE3) [Chen 2010]; functional expression of 41 GST genes in Escherichia coli strain Tuner(DE3), phylogenetic tree, expression of theta class GSTs as GFP-fusion proteins in Nicotiana benthamiana peroxisomes via the Agrobacterium tumefaciens transfection system. Through alternative splicing, two of these GSTTs form fusions with Myb transcription factor-like domains. Examination of one of these variants showed discrete localization within the nucleus, possibly serving a role in reducing nucleic acid hydroperoxides or in signalling [Dixon 2009]; GST sequence comparisons, overview [Hara 2010]; expression of N-terminally Strep-tagged AtGSTF2 and AtGSTF3 in Escherichia coli, expression of untagged GSTF2 [Dixon 2011]; correlation of expression of GST family members with alterations in the transcription of other genes, expression patterns, overview [Dixon 2010]; expressed in Escherichia coli Rosetta2(DE3)pLysS cells [Mano 2017]; expressed in Escherichia coli BL21 cells [Mano 2019]
Purification in Arabidopsis thaliana: recombinant N-terminally Strep-tagged AtGSTF2 and AtGSTF3 from Escherichia coli by affinity chromatography and gel filtration [Dixon 2011]; GSTrap 4B column chromatography, HiTrap Q column chromatography, and DEAE-Sepharose column chromatography [Mano 2017]; Strep-Tactin Sepharose column chromatography and Superdex S200 gel filtration [Mano 2019]
Names used in Arabidopsis thaliana: glutathione S-transferase [Nutricati 2006, DeRidder 2006, Hara 2010]; GST [Nutricati 2006, DeRidder 2006, Dixon 2009, Hara 2010, Dixon 2010]; GSTF9 [Nutricati 2006]; GSTU26 [Nutricati 2006]; GSTZ [Chen 2010]; zeta class glutathione S-transferase [Chen 2010]; GSTT [Dixon 2009]; theta class GST [Dixon 2009]; GSTU19 [Hara 2010, Mano 2017]; AtGSTF2 [Dixon 2011]; phi class glutathione transferase [Dixon 2011]; glutathione S-transferase (formerly) [Dixon 2010]; GST Tau19 [Mano 2017]; RX:glutathione R-transferase [Mano 2017]; GSTU13 (isoform) [Mano 2019]; GSTU17 (isoform) [Mano 2019]; GSTU18 (isoform) [Mano 2019]; GSTU19 (isoform) [Mano 2019]; GSTU2 (isoform) [Mano 2019]; GSTU24 (isoform) [Mano 2019]; GSTU25 (isoform) [Mano 2019]; GSTU26 (isoform) [Mano 2019]; GSTU28 (isoform) [Mano 2019]; GSTU3 (isoform) [Mano 2019]; GSTU4 (isoform) [Mano 2019]; GSTU5 (isoform) [Mano 2019]; GSTU9 (isoform) [Mano 2019]

Protein in Glycine max: studied in [Flury 1995, Skipsey 2005, Skopelitou 2017]; GSTa (O49235) (isozyme GSTU4-4) [Axarli 2010]; GST (Q9FQE8) [Skopelitou 2015]
Reaction and mechanism in Glycine max: RX + glutathione = HX + R-S-glutathione (catalytic mechanism, ovverview) [Axarli 2010]
Substrates and products in Glycine max: glutathione + 1-chloro-2,4-dinitrobenzene -> S-2,4-dinitrophenylglutathione + HCl [Flury 1995]; glutathione + metolachlor -> ? (herbicide) [Flury 1995]; 1-chloro-2,4-dinitrobenzene + glutathione -> 2,4-dinitrophenyl-glutathione + HCl (residue Ser13 is directly involved in the reaction chemistry and the correct positioning of GSH and CDNB in the ternary catalytic complex. Asn48 and Pro49 have a direct role on the structural integrity of the GSH-binding site (G-site)) [Axarli 2010]; 1-chloro-2,4-dinitrobenzene + glutathione -> S-(2,4-dinitrophenyl)glutathione + HCl [Skopelitou 2015, Skopelitou 2017]; cumene hydroperoxide + glutathione -> ? [Skopelitou 2015, Skopelitou 2017]; fluorodifen + glutathione -> ? [Skopelitou 2015, Skopelitou 2017]; tert-butyl peroxide + glutathione -> ? [Skopelitou 2015, Skopelitou 2017]
Inhibitors (-) in Glycine max: 4,4'-dichlorodiphenyltrichloroethane [Skopelitou 2017]; alachlor [Skopelitou 2017]; fenvalerate [Skopelitou 2017]; lambda-cyhalothrin [Skopelitou 2017]; spirodichlofen [Skopelitou 2017]
IC50 in Glycine max: 0.0048 mM for fenvalerate (pH and temperature not specified in the publication) [Skopelitou 2017]; 0.0048 mM for lambda-cyhalothrin (pH and temperature not specified in the publication) [Skopelitou 2017]; 0.01 mM for alachlor (pH and temperature not specified in the publication) [Skopelitou 2017]; 0.0285 mM for 4,4'-dichlorodiphenyltrichloroethane (pH and temperature not specified in the publication) [Skopelitou 2017]; 0.0412 mM for spirodichlofen (pH and temperature not specified in the publication) [Skopelitou 2017]
KM in Glycine max: 0.11 mM for metolachlor [Flury 1995]; 0.232 mM for glutathione [Flury 1995]; 0.503 mM for 1-chloro-2,4-dinitrobenzene [Flury 1995]; steady-state kinetic analysis of wild-type and mutannt isozymes GSTU4-4, overview [Axarli 2010]; 0.14 mM for 1-chloro-2,4-dinitrobenzene (pH 6.5, 30°C, recombinant GSTU4-4 mutant P49A) [Axarli 2010]; 0.158 mM for 1-chloro-2,4-dinitrobenzene (pH 6.5, 30°C, recombinant wild-type GSTU4-4) [Axarli 2010]; 0.159 mM for glutathione (pH 6.5, 30°C, recombinant wild-type GSTU4-4) [Axarli 2010]; 0.26 mM for 1-chloro-2,4-dinitrobenzene (pH 6.5, 30°C, recombinant GSTU4-4 mutant D48A) [Axarli 2010]; 0.29 mM for glutathione (pH 6.5, 30°C, recombinant GSTU4-4 mutant D48A) [Axarli 2010]; 0.35 mM for glutathione (pH 6.5, 30°C, recombinant GSTU4-4 mutant S13A) [Axarli 2010]; 0.47 mM for 1-chloro-2,4-dinitrobenzene (pH 6.5, 30°C, recombinant GSTU4-4 mutant S13A) [Axarli 2010]; 0.5 mM for glutathione (pH 6.5, 30°C, recombinant GSTU4-4 mutant P49A) [Axarli 2010]; 0.0286 mM for glutathione (with cumene hydroperoxide as cosubstrate, at pH 6.5 and 25°C) [Skopelitou 2015]; 0.0648 mM for glutathione (with fluorodifen as cosubstrate, at pH 6.5 and 25°C) [Skopelitou 2015]; 0.0662 mM for fluorodifen (at pH 6.5 and 25°C) [Skopelitou 2015]; 0.0679 mM for glutathione (with 1-chloro-2,4-dinitrobenzene as cosubstrate, at pH 6.5 and 25°C) [Skopelitou 2015]; 0.087 mM for glutathione (with tert-butyl peroxide as cosubstrate, at pH 6.5 and 25°C) [Skopelitou 2015]; 0.252 mM for cumene hydroperoxide (at pH 6.5 and 25°C) [Skopelitou 2015]; 0.28 mM for 1-chloro-2,4-dinitrobenzene (at pH 6.5 and 25°C) [Skopelitou 2015]; 0.853 mM for tert-butyl peroxide (at pH 6.5 and 25°C) [Skopelitou 2015]; 0.0214 mM for glutathione (with cumene hydroperoxide as cosubstrate, pH and temperature not specified in the publication) [Skopelitou 2017]; 0.0273 mM for tert-butyl peroxide (pH and temperature not specified in the publication) [Skopelitou 2017]; 0.0524 mM for glutathione (with fluorodifen as cosubstrate, pH and temperature not specified in the publication) [Skopelitou 2017]; 0.0615 mM for glutathione (with tert-butyl peroxide as cosubstrate, pH and temperature not specified in the publication) [Skopelitou 2017]; 0.0771 mM for glutathione (with 1-chloro-2,4-dinitrobenzene as cosubstrate, pH and temperature not specified in the publication) [Skopelitou 2017]; 0.0788 mM for fluorodifen (pH and temperature not specified in the publication) [Skopelitou 2017]; 0.1033 mM for 1-chloro-2,4-dinitrobenzene (pH and temperature not specified in the publication) [Skopelitou 2017]
KM in Glycine max: 0.439 mM for cumene hydroperoxide (pH and temperature not specified in the publication) [Skopelitou 2017]
kcat in Glycine max: 0.0897 s-1 for 1-chloro-2,4-dinitrobenzene (pH 6.5, 30°C, recombinant GSTU4-4 mutant S13A) [Axarli 2010]; 1.45 s-1 for 1-chloro-2,4-dinitrobenzene (pH 6.5, 30°C, recombinant GSTU4-4 mutant D48A) [Axarli 2010]; 2.48 s-1 for 1-chloro-2,4-dinitrobenzene (pH 6.5, 30°C, recombinant wild-type GSTU4-4) [Axarli 2010]; 5.9 s-1 for 1-chloro-2,4-dinitrobenzene (pH 6.5, 30°C, recombinant GSTU4-4 mutant P49A) [Axarli 2010]; 0.26 s-1 for glutathione (with tert-butyl peroxide as cosubstrate, at pH 6.5 and 25°C) [Skopelitou 2015]; 0.58 s-1 for glutathione (with cumene hydroperoxide as cosubstrate, at pH 6.5 and 25°C) [Skopelitou 2015]; 0.82 s-1 for glutathione (with fluorodifen as cosubstrate, at pH 6.5 and 25°C) [Skopelitou 2015]; 2.65 s-1 for glutathione (with 1-chloro-2,4-dinitrobenzene as cosubstrate, at pH 6.5 and 25°C) [Skopelitou 2015]; 0.00098 s-1 for glutathione (with fluorodifen as cosubstrate, pH and temperature not specified in the publication) [Skopelitou 2017]; 0.16 s-1 for glutathione (with cumene hydroperoxide as cosubstrate, pH and temperature not specified in the publication) [Skopelitou 2017]; 1.42 s-1 for glutathione (with 1-chloro-2,4-dinitrobenzene as cosubstrate, pH and temperature not specified in the publication) [Skopelitou 2017]; 1.43 s-1 for glutathione (with tert-butyl peroxide as cosubstrate, pH and temperature not specified in the publication) [Skopelitou 2017]
kcat/KM in Glycine max: 0.19 mM-1 s-1 for 1-chloro-2,4-dinitrobenzene (pH 6.5, 30°C, recombinant GSTU4-4 mutant S13A) [Axarli 2010]; 5.58 mM-1 s-1 for 1-chloro-2,4-dinitrobenzene (pH 6.5, 30°C, recombinant GSTU4-4 mutant D48A) [Axarli 2010]; 15.7 mM-1 s-1 for 1-chloro-2,4-dinitrobenzene (pH 6.5, 30°C, recombinant wild-type GSTU4-4) [Axarli 2010]; 42.1 mM-1 s-1 for 1-chloro-2,4-dinitrobenzene (pH 6.5, 30°C, recombinant GSTU4-4 mutant P49A) [Axarli 2010]; 0.33 mM-1 s-1 for tert-butyl peroxide (at pH 6.5 and 25°C) [Skopelitou 2015]; 2.3 mM-1 s-1 for cumene hydroperoxide (at pH 6.5 and 25°C) [Skopelitou 2015]; 3 mM-1 s-1 for glutathione (with tert-butyl peroxide as cosubstrate, at pH 6.5 and 25°C) [Skopelitou 2015]; 9.5 mM-1 s-1 for 1-chloro-2,4-dinitrobenzene (at pH 6.5 and 25°C) [Skopelitou 2015]; 12.3 mM-1 s-1 for fluorodifen (at pH 6.5 and 25°C) [Skopelitou 2015]; 12.7 mM-1 s-1 for glutathione (with fluorodifen as cosubstrate, at pH 6.5 and 25°C) [Skopelitou 2015]; 20.3 mM-1 s-1 for glutathione (with cumene hydroperoxide as cosubstrate, at pH 6.5 and 25°C) [Skopelitou 2015]; 39.2 mM-1 s-1 for glutathione (with 1-chloro-2,4-dinitrobenzene as cosubstrate, at pH 6.5 and 25°C) [Skopelitou 2015]; 0.0125 mM-1 s-1 for fluorodifen (pH and temperature not specified in the publication) [Skopelitou 2017]; 0.018 mM-1 s-1 for glutathione (with fluorodifen as cosubstrate, pH and temperature not specified in the publication) [Skopelitou 2017]; 0.37 mM-1 s-1 for cumene hydroperoxide (pH and temperature not specified in the publication) [Skopelitou 2017]; 7.5 mM-1 s-1 for glutathione (with cumene hydroperoxide as cosubstrate, pH and temperature not specified in the publication) [Skopelitou 2017]; 13.7 mM-1 s-1 for 1-chloro-2,4-dinitrobenzene (pH and temperature not specified in the publication) [Skopelitou 2017]; 18.4 mM-1 s-1 for glutathione (with 1-chloro-2,4-dinitrobenzene as cosubstrate, pH and temperature not specified in the publication) [Skopelitou 2017]; 23.2 mM-1 s-1 for glutathione (with tert-butyl peroxide as cosubstrate, pH and temperature not specified in the publication) [Skopelitou 2017]; 52.3 mM-1 s-1 for tert-butyl peroxide (pH and temperature not specified in the publication) [Skopelitou 2017]
Specific activity in Glycine max: 0.024 µmol/min/mg (with metolachlor as substrate) [Flury 1995]; 4.9 µmol/min/mg (with 1,2-dichloro-4-nitrobenzene as substrate) [Flury 1995]
Function in Glycine max: role of conserved residues Ser13, Asn48 and Pro49 in the catalytic mechanism of the tau class glutathione transferase, overview [Axarli 2010]
Expression in Glycine max: up-regulated (isoform GSTU10-10 is specifically expressed in response to biotic stress caused by soybean mosaic virus infections) [Skopelitou 2015]; up-regulated (isoform GSTU2 expression is strongly induced by 100 mM NaCl) [Skopelitou 2017]
Localisation in Glycine max: cytosol [Skopelitou 2015]
Source tissue in Glycine max: seedling [Skopelitou 2015]
Variants in Glycine max: manipulation of plant tolerance to herbicides, e.g. fomesafen, through co-ordinated metabolic engineering of a detoxifying glutathione transferase and thiol cosubstrate, overview [Skipsey 2005]; N48A (site-directed mutagensiss of a strictly conserved residue, the mutation significantly affects substrate binding and specificity. Mutation of Asn48 and Pro49 residues may bring about secondary effects altering the thermal stability and the catalytic activity (kcat) of the enzyme without affecting the nature of the rate-limiting step of the catalytic reaction) [Axarli 2010]; P49A (site-directed mutagensiss of a strictly conserved residue, the mutation significantly affects substrate binding and specificity. Mutation of Asn48 and Pro49 residues may bring about secondary effects altering the thermal stability and the catalytic activity (kcat) of the enzyme without affecting the nature of the rate-limiting step of the catalytic reaction) [Axarli 2010]; S13A (site-directed mutagensiss of a strictly conserved residue, the mutation significantly affects substrate binding and specificity) [Axarli 2010]
Subunits in Glycine max: dimer (2 * 26000, SDS-PAGE) [Flury 1995]; secondary structure of GmGSTU4-4 from PDB ID 2VO4 and sequence comparisons, overview [Axarli 2010]
Molecular weight in Glycine max: 26000 Da (2 * 26000, SDS-PAGE) [Flury 1995]; 49000 Da (gel filtration) [Flury 1995]
pH optimum in Glycine max: 6.5 (assay at) [Axarli 2010]; 7.5 [Skopelitou 2015]; 7.8 [Skopelitou 2017]
pH range in Glycine max: 5.2-8.5 (activity range, profile overview) [Axarli 2010]
Temperature optimum in Glycine max: 30 °C (assay at) [Axarli 2010]
Thermal stability in Glycine max: 37 °C (purified recommbinant wild-type and mutant isozymes GSTU4-4, 100 mM potassium phosphate, pH 7, stable up to) [Axarli 2010]; 57.1 °C (Tm for the Pro49Ala mutant) [Axarli 2010]; 60.7 °C (Tm for the Asn48Ala mutant) [Axarli 2010]; 64.8 °C (Tm for the Ser13Ala mutant) [Axarli 2010]; 68.4 °C (Tm for the wild-type isozyme GSTU4-4) [Axarli 2010]; 62.4 °C (melting temperature) [Skopelitou 2015]
Crystal structure in Glycine max: hanging drop vapor diffusion method, using 0.2 M MgCl2, 0.1 M Bis-Tris, pH 5.6, 22% (w/v) PEG 3350 [Skopelitou 2015]
Cloning in Glycine max: expression of GSTU21 in Escherichia coli, functional co-expression of the enzyme with tau class glutathione in transgenic tobacco plants, Nicotiana tabacum, which show enhanced enzyme activity and resistance to the diterpenyl herbicide fomesafen [Skipsey 2005]; recombinant expression of wild-type and mutannt isozymes GSTU4-4 [Axarli 2010]; expressed in Escherichia coli BL21(DE3) cells [Skopelitou 2015, Skopelitou 2017]
Purification in Glycine max: near homogeneity, 2,4-dichloro-phenoxyacetic acid-inducible GST isoenzyme [Flury 1995]; recombinant wild-type and mutannt isozymes GSTU4-4 by glutathione affinity chromatography [Axarli 2010]; 1,4-butanediol diglycidyl ether-GSH-Sepharose-CL6B column chromatography [Skopelitou 2015, Skopelitou 2017]
Names used in Glycine max: GSTU21 [Skipsey 2005]; GmGSTU4-4 [Axarli 2010]; tau class glutathione transferase [Axarli 2010, Skopelitou 2015, Skopelitou 2017]; tau class GSTU4-4 [Axarli 2010]; GSTU10-10 (isoform) [Skopelitou 2015]; GSTU2-2 (isoenzyme) [Skopelitou 2017]

Protein in Sus scrofa: 5 major and 3 minor forms [Williamson 1986]; studied in [Asaoka 1983, Yang 2015]; GSTO1 (Q9N1F5) [Rouimi 2001]; GSTP1 (P80031) [Torres-Rivera 2008a]; P51781 (gene GSTA1) [Fedulova 2011]
Substrates and products in Sus scrofa: glutathione + 1-chloro-2,4-dinitrobenzene -> S-2,4-dinitrophenylglutathione + HCl [Williamson 1986, Asaoka 1983, Rouimi 2001]; glutathione + cumene hydroperoxide -> ? [Williamson 1986]; RX + glutathione -> HX + R-S-glutathione (RX: R: aliphatic, aromatic or heterocyclic, X: sulfate, nitrite or halide, enzyme also catalyzes: the addition of aliphatic epoxides and arene oxides to glutathione, the reduction of polyol nitrate by glutathione to polyol and nitrite, certain isomerization reactions and disulfide interchange) [Williamson 1986, Asaoka 1983]; glutathione + 1,2-dinitrobenzene -> ? [Asaoka 1983]; glutathione + 2,5-dinitrophenol -> ? [Asaoka 1983]; glutathione + 3,4-dinitrobenzoic acid -> ? [Asaoka 1983]; glutathione + 4-nitrobenzyl chloride -> ? [Asaoka 1983]; glutathione + 5-nitrofurfural -> ? [Asaoka 1983]; glutathione + 5-nitrofurfural diacetal -> ? [Asaoka 1983]; specificity [Asaoka 1983]; 1-chloro-2,4-dinitrobenzene + glutathione -> S-(2,4-dinitrophenyl)glutathione + HCl [Fedulova 2011, Yang 2015]; 5-androstene-3,17-dione + glutathione -> ? [Fedulova 2011]; 5-pregnene-3,20-dione + glutathione -> ? [Fedulova 2011]; the enzyme is active with cumene hydroperoxide. The GST A1-1 catalytic activity in steroid isomerization reactions is at least 10fold lower than the corresponding values for porcine GST A2-2, whereas the activity with 1-chloro-2,4-dinitrobenzene is approximately 8fold higher. Differences in the H-site residues of mammalian Alpha-class GSTs may explain the catalytic divergence [Fedulova 2011]; phenethyl isothiocyanate + glutathione -> ? [Fedulova 2011]; trans-2-nonenal + glutathione -> ? [Fedulova 2011]
Inhibitors (-) in Sus scrofa: cantharidic acid [Yang 2015]; cantharidin has no effect on isoform SGSTalpha1 activity [Yang 2015]; S-hexylglutathione [Yang 2015]
KM in Sus scrofa: 0.121 mM for phenethyl isothiocyanate (pH 7.8, 30°C) [Fedulova 2011]; 0.16 mM for trans-2-nonenal (pH 7.8, 30°C) [Fedulova 2011]; 0.2 mM for 1-chloro-2,4-dinitrobenzene (pH 7.8, 30°C) [Fedulova 2011]; 0.237 mM for 5-androstene-3,17-dione (pH 7.8, 30°C) [Fedulova 2011]; 0.7 mM for 5-Pregnene-3,20-dione (pH 7.8, 30°C) [Fedulova 2011]; 0.091 mM for 1-chloro-2,4-dinitrobenzene (at pH 7.5 and 30°C) [Yang 2015]; 0.79 mM for glutathione (at pH 7.5 and 30°C) [Yang 2015]
kcat in Sus scrofa: 0.01 s-1 for 5-Pregnene-3,20-dione (pH 7.8, 30°C) [Fedulova 2011]; 0.155 s-1 for trans-2-nonenal (pH 7.8, 30°C) [Fedulova 2011]; 4.8 s-1 for 5-androstene-3,17-dione (pH 7.8, 30°C) [Fedulova 2011]; 9.5 s-1 for phenethyl isothiocyanate (pH 7.8, 30°C) [Fedulova 2011]; 84 s-1 for 1-chloro-2,4-dinitrobenzene (pH 7.8, 30°C) [Fedulova 2011]; 99 s-1 for 1-chloro-2,4-dinitrobenzene (at pH 7.5 and 30°C) [Yang 2015]; 141.7 s-1 for glutathione (at pH 7.5 and 30°C) [Yang 2015]
kcat/KM in Sus scrofa: 1.1 mM-1 s-1 for trans-2-nonenal (pH 7.8, 30°C) [Fedulova 2011]; 16 mM-1 s-1 for 5-Pregnene-3,20-dione (pH 7.8, 30°C) [Fedulova 2011]; 20 mM-1 s-1 for 5-androstene-3,17-dione (pH 7.8, 30°C) [Fedulova 2011]; 79 mM-1 s-1 for phenethyl isothiocyanate (pH 7.8, 30°C) [Fedulova 2011]; 420 mM-1 s-1 for 1-chloro-2,4-dinitrobenzene (pH 7.8, 30°C) [Fedulova 2011]; 109 mM-1 s-1 for 1-chloro-2,4-dinitrobenzene (at pH 7.5 and 30°C) [Yang 2015]; 178 mM-1 s-1 for glutathione (at pH 7.5 and 30°C) [Yang 2015]
Specific activity in Sus scrofa: 3.6-11.8 µmol/min/mg (with cumene hydroperoxide as substrate) [Williamson 1986]; 7.9-41.1 µmol/min/mg (with 1-chloro-2,4-dinitrobenzene as substrate) [Williamson 1986]; 124 µmol/min/mg [Asaoka 1983]; 0.17 µmol/min/mg [Rouimi 2001]
Localisation in Sus scrofa: cytosol [Asaoka 1983, Rouimi 2001, Torres-Rivera 2008a]; microsome [Asaoka 1983]; mitochondrion [Asaoka 1983]
Source tissue in Sus scrofa: liver [Williamson 1986, Rouimi 2001, Fedulova 2011]; brain (distribution in brain) [Asaoka 1983]; diaphragm [Rouimi 2001]; distribution in various tissues [Rouimi 2001]; muscle [Rouimi 2001]; spleen [Rouimi 2001]; adipose tissue [Fedulova 2011]; tissue distribution of the GSTA1 mRNA, overview [Fedulova 2011]; ovary [Fedulova 2011]; pituitary gland [Fedulova 2011]; testis [Fedulova 2011]
Subunits in Sus scrofa: dimer (2 * 26000, isoenzyme VII, SDS-PAGE) [Williamson 1986]; dimer (1 * 27100 + 1 * 28700, isoenzyme I, SDS-PAGE) [Williamson 1986]; dimer (2 * 26400, isoenzyme VI, SDS-PAGE) [Williamson 1986]; dimer (1 * 27100 + 1 * 26800, isoenzyme IV, SDS-PAGE) [Williamson 1986]; dimer (1 * 26800 + 1 * 26000, isoenzyme V, SDS-PAGE) [Williamson 1986]; dimer (2 * 22000, SDS-PAGE) [Asaoka 1983]; dimer (2 * 27328, electrospray ionization MS) [Rouimi 2001]; dimer [Torres-Rivera 2008a]; x * 25280, calculated from amino acid sequence [Yang 2015]
Molecular weight in Sus scrofa: 26000 Da (2 * 26000, isoenzyme VII, SDS-PAGE) [Williamson 1986]; 26000 Da (1 * 26800 + 1 * 26000, isoenzyme V, SDS-PAGE) [Williamson 1986]; 26400 Da (2 * 26400, isoenzyme VI, SDS-PAGE) [Williamson 1986]; 26800 Da (1 * 27100 + 1 * 26800, isoenzyme IV, SDS-PAGE) [Williamson 1986]; 26800 Da (1 * 26800 + 1 * 26000, isoenzyme V, SDS-PAGE) [Williamson 1986]; 27100 Da (1 * 27100 + 1 * 28700, isoenzyme I, SDS-PAGE) [Williamson 1986]; 27100 Da (1 * 27100 + 1 * 26800, isoenzyme IV, SDS-PAGE) [Williamson 1986]; 28700 Da (1 * 27100 + 1 * 28700, isoenzyme I, SDS-PAGE) [Williamson 1986]; 22000 Da (2 * 22000, SDS-PAGE) [Asaoka 1983]; 43000 Da (gel filtration) [Asaoka 1983]; 27328 Da (2 * 27328, electrospray ionization MS) [Rouimi 2001]; 50000 Da (gel filtration) [Rouimi 2001]; 25280 Da [Yang 2015]
pH optimum in Sus scrofa: 6.5-7.5 [Asaoka 1983]; 7.8 (assay at) [Fedulova 2011]; 7-7.5 (at 30°C) [Yang 2015]
pH range in Sus scrofa: 6-8.1 (at pH 6.0 and 8.1 about 50% of activity maximum) [Asaoka 1983]; 6-8 (more than 50% activity between pH 6.0 and 8.0) [Yang 2015]
Temperature optimum in Sus scrofa: 30 °C (assay at) [Fedulova 2011]; 30 °C [Yang 2015]
Temperature range in Sus scrofa: 20-40 °C (more than 50% activity between 20 and 40°C) [Yang 2015]
pI in Sus scrofa: 9 (GST A1-1) [Fedulova 2011]; 8.9 (calculated from amino acid sequence) [Yang 2015]
Stability in Sus scrofa: loss of activity during dialysis [Asaoka 1983]
Cloning in Sus scrofa: gene GSTA1, from ovary and testis, DNA and amino acid sequence determination and analysis, expression of isozyme GST A1-1 in Escherichia coli strain Rosetta(DE3) [Fedulova 2011]; expressed in Escherichia coli BL21(DE3) cells [Yang 2015]
Purification in Sus scrofa: 5 major: I, IV, V, VI, VII and 3 minor forms [Williamson 1986]; homogeneity, 4 enzyme fractions [Asaoka 1983]; omega isoenzyme [Rouimi 2001]; recombinant isozyme GST A1-1 from Escherichia coli by ammonium sulfate fractionation, gel filtration, S-hexylglutathione affinity chromatography, ultrafiltration, and again gel filtration [Fedulova 2011]; Ni2+-NTA agarose column chromatography [Yang 2015]
Names used in Sus scrofa: glutathione S-transferase [Torres-Rivera 2008a, Yang 2015]; GST [Torres-Rivera 2008a]; alpha-class glutathione transferase [Fedulova 2011]; glutathione transferase A1-1 [Fedulova 2011]; GST A1-1 [Fedulova 2011]; pGSTA1 [Fedulova 2011]; GSTalpha1 [Yang 2015]

References:
[Williamson 1986] Williamson, G.; Ball, S.K.M.; Chan, H.W.C. The purification of multiple forms of glutathione S-transferase from pig liver and their reaction with individual methyl linoleate hydroperoxides (1986), Biochem. Soc. Trans., 14, 1278-1279.
[Asaoka 1983] Asaoka, K.; Takahashi, K. Purification and properties of porcine brain glutathione S-transferases (1983), J. Biochem., 94, 1191-1199.
[Flury 1995] Flury, T.; Daam, D.; Kreuz, K. A 2,4-D-inducible glutathione S-transferase from soybean (Glycine max). Purification, characterization and induction (1995), Physiol. Plant., 94, 312-318.
[Rouimi 2001] Rouimi, P.; Anglade, P.; Benzekri, A.; Costet, P.; Debrauwer, L.; Pineau, T.; Tulliez, J. Purification and characterization of a glutathione S-transferase omega in pig: evidence for two distinct organ-specific transcripts (2001), Biochem. J., 358, 257-262.
[Skipsey 2005] Skipsey, M.; Cummins, I.; Andrews, C.J.; Jepson, I.; Edwards, R. Manipulation of plant tolerance to herbicides through co-ordinated metabolic engineering of a detoxifying glutathione transferase and thiol cosubstrate (2005), Plant Biotechnol. J., 3, 409-420.
[Nutricati 2006] Nutricati, E.; Miceli, A.; Blando, F.; De Bellis, L. Characterization of two Arabidopsis thaliana glutathione S-transferases (2006), Plant Cell Rep., 25, 997-1005.
[DeRidder 2006] DeRidder, B.P.; Goldsbrough, P.B. Organ-specific expression of glutathione S-transferases and the efficacy of herbicide safeners in Arabidopsis (2006), Plant Physiol., 140, 167-175.
[Torres-Rivera 2008a] Torres-Rivera, A.; Landa, A. Glutathione transferases from parasites: a biochemical view (2008), Acta Trop., 105, 99-112.
[Chen 2010] Chen, X.; Liu, J.; Yang, P.; Chen, D. Identifying functional residues in Arabidopsis thaliana zeta class glutathione S-transferase through screening inactive point mutants (2010), Biochemistry, 75, 110-114.
[Dixon 2009] Dixon, D.P.; Hawkins, T.; Hussey, P.J.; Edwards, R. Enzyme activities and subcellular localization of members of the Arabidopsis glutathione transferase superfamily (2009), J. Exp. Bot., 60, 1207-1218.
[Hara 2010] Hara, M.; Yatsuzuka, Y.; Tabata, K.; Kuboi, T. Exogenously applied isothiocyanates enhance glutathione S-transferase expression in Arabidopsis but act as herbicides at higher concentrations (2010), J. Plant Physiol., 167, 643-649.
[Fedulova 2011] Fedulova, N.; Raffalli-Mathieu, F.; Mannervik, B. Characterization of porcine alpha-class glutathione transferase A1-1 (2011), Arch. Biochem. Biophys., 507, 205-211.
[Dixon 2011] Dixon, D.P.; Sellars, J.D.; Edwards, R. The Arabidopsis phi class glutathione transferase AtGSTF2: binding and regulation by biologically active heterocyclic ligands (2011), Biochem. J., 438, 63-70.
[Axarli 2010] Axarli, I.; Georgiadou, C.; Dhavala, P.; Papageorgiou, A.; Labrou, N. Investigation of the role of conserved residues Ser13, Asn48 and Pro49 in the catalytic mechanism of the tau class glutathione transferase from Glycine max (2010), Biochim. Biophys. Acta, 1804, 662-667.
[Dixon 2010] Dixon, D.P.; Skipsey, M.; Edwards, R. Roles for glutathione transferases in plant secondary metabolism (2010), Phytochemistry, 71, 338-350.
[Skopelitou 2015] Skopelitou, K.; Muleta, A.W.; Papageorgiou, A.C.; Chronopoulou, E.; Labrou, N.E. Catalytic features and crystal structure of a tau class glutathione transferase from Glycine max specifically upregulated in response to soybean mosaic virus infections (2015), Biochim. Biophys. Acta, 1854, 166-177.
[Yang 2015] Yang, X.Q.; Zhang, Y.L. Characterization of glutathione S-transferases from Sus scrofa, Cydia pomonella and Triticum aestivum: their responses to cantharidin (2015), Enzyme Microb. Technol., 69, 1-9.
[Skopelitou 2017] Skopelitou, K.; Muleta, A.W.; Papageorgiou, A.C.; Chronopoulou, E.G.; Pavli, O.; Flemetakis, E.; Skaracis, G.N.; Labrou, N.E. Characterization and functional analysis of a recombinant tau class glutathione transferase GmGSTU2-2 from Glycine max (2017), Int. J. Biol. Macromol., 94 B, 802-812.
[Mano 2017] Mano, J.; Ishibashi, A.; Muneuchi, H.; Morita, C.; Sakai, H.; Biswas, M.S.; Koeduka, T.; Kitajima, S. Acrolein-detoxifying isozymes of glutathione transferase in plants (2017), Planta, 245, 255-264 .
[Mano 2019] Mano, J.; Kanameda, S.; Kuramitsu, R.; Matsuura, N.; Yamauchi, Y. Detoxification of reactive carbonyl species by glutathione transferase tau isozymes (2019), Front. Plant Sci., 10, 487 .